Possible Homo sapiens genes, matched automatically to the figure's text: JUP, COMA, COMP, AR, CAP1, HLA-DRB1

Caption: The metabolic mechanism of EPS biosynthesis in B. licheniformis. The metabolic pathway was reconstructed based on BioCyc and KEGG analyses. Transcripts of B. licheniformis CGMCC 2876 and OEK1 are shown aside the pathway as a heat map based on fpkm in the transcriptome data. Note: (﻿β-D-GlcA-(1 → 4)-β-D-GlcA-(1 → 3)-α-D-GalNAc-(1 → 6)-α-D-GalNAc-PP-Und represents ﻿β-d-glucuronosyl-(1 → 4)-β-d-glucuronosyl-(1 → 3)-N-acetyl-α-d-galactosaminyl-(1 → 6)-N-acetyl-α-d-galactosaminyl-diphospho-ditrans, octacis-undecaprenol).
Paper: Putative functions of EpsK in teichuronic acid synthesis and phosphate starvation in Bacillus licheniformis. Yiyuan Xu, et al. Synth Syst Biotechnol. 2022 Jun;7(2):815-823. PMC9018123, F4
Pathway figure: Putative functions of EpsK in teichuronic acid synthesis and phosphate starvation in Bacillus licheniformis
